furafylline
Homo sapiens, Comparative Toxicogenomics Database, MeSH C050131

Furafylline results in decreased activity of protein:
- CYP1A1 (PMID 15276085)
- CYP1A2 (PMID 12467917)

Interactions in context:
- furafylline affects the reaction [CYP1A2 protein results in increased metabolism of Theobromine] (PMID 10215755)
- furafylline inhibits the reaction [CYP1A2 protein results in increased chemical synthesis of Acetaminophen] (PMID 21915887)
- furafylline inhibits the reaction [CYP1A2 protein results in increased hydroxylation of 2-amino-1-methyl-6-phenylimidazo(4,5-b)pyridine] (PMID 8020169)
- furafylline inhibits the reaction [CYP1A2 protein results in increased metabolism of 3-xylene] (PMID 8558417)
- furafylline inhibits the reaction [CYP1A2 protein results in increased metabolism of Oxazines] (PMID 12569440)
- furafylline inhibits the reaction [[CYP1A2 protein results in increased metabolism of Oxazines] which results in increased chemical synthesis of Oxazines] (PMID 23850985)
- furafylline inhibits the reaction [CYP1A2 protein results in increased metabolism of Phenacetin] (PMID 16049126, 21915887, 23850985)
- furafylline inhibits the reaction [CYP1A2 protein results in increased metabolism of Triazines] (PMID 9305587)
- furafylline inhibits the reaction [CYP1A2 protein results in increased metabolism of triflumuron] (PMID 31082524)
- furafylline inhibits the reaction [CYP1A2 protein results in increased oxidation of 4-amino-2-phenoxymethanesulfonanilide] (PMID 19053182)
- furafylline inhibits the reaction [CYP1A2 protein results in increased oxidation of Clopidogrel] (PMID 19812348)
- furafylline inhibits the reaction [Tetrachlorodibenzodioxin results in increased activity of CYP1A2 protein] (PMID 18493746)
- [furafylline results in decreased activity of CYP1A2 protein] which results in decreased susceptibility to 2-amino-9H-pyrido(2,3-b)indole (PMID 23898916)
- [furafylline results in decreased activity of CYP1A2 protein] which results in decreased susceptibility to 4-biphenylamine (PMID 23898916)
- furafylline results in decreased hydroxylation of and results in decreased activity of CYP1A2 protein (PMID 9202738)
- furafylline inhibits the reaction [CYP2C19 protein results in increased oxidation of 4-amino-2-phenoxymethanesulfonanilide] (PMID 19053182)

Effects on cell and tissue processes:
- furafylline results in decreased xenobiotic metabolic process, in Microsomes, Liver (PMID 10874126)
- [furafylline results in decreased xenobiotic metabolic process] which results in decreased chemical synthesis of 4-hydroxyretinoic acid, in Microsomes, Liver (PMID 10874126)
- [furafylline results in decreased xenobiotic metabolic process] which results in decreased chemical synthesis of 4-oxoretinoic acid, in Microsomes, Liver (PMID 10874126)
- [furafylline results in decreased xenobiotic metabolic process] which results in decreased hydroxylation of Tretinoin, in Microsomes, Liver (PMID 10874126)
